Organism: Thermomicrobium roseum (strain ATCC 27502 / DSM 5159 / P-2)

Sub-pathway: glycine from L-serine
Step 1 of 1: Serine hydroxymethyltransferase, gene glyA (trd_0755), UniProt B9KZ44, EC 2.1.2.1
  (6R)-5,10-methylene-5,6,7,8-tetrahydrofolate + glycine + H2O = (6S)-5,6,7,8-tetrahydrofolate + L-serine [RHEA:15481]
  Cofactors: pyridoxal 5'-phosphate
  Location: Cytoplasm
  Evidence for the pathway: by sequence model

Pathway: glycine biosynthesis (amino-acid biosynthesis) in Thermomicrobium roseum (strain ATCC 27502 / DSM 5159 / P-2).
